ZACN (Homo sapiens): relations recorded in Comparative Toxicogenomics Database
Pathway Commons computed the links between genes from records about chemicals. Many just mean that two genes share a chemical or a treatment in the cited papers.

ZACN is affected by BKM120 [PMID 36139627]; CGP 52608 [PMID 28238834]; Licochalcone B [PMID 33647349]; N(alpha)-methyl-L-tryptophan [PMID 31054353]; Zinc deficiency [PMID 12381728]; benzo[a]pyrene [PMID 27901495]; sodium arsenite [PMID 34032870]; sotorasib [PMID 36139627]; trametinib [PMID 36139627]; tubocurarine [PMID 12381728]; urethane [PMID 28818685].
ZACN is in a complex with RORA.